RHEA:22936: N-acetylglucosamine-6-phosphate deacetylase

Enzyme classification: EC 3.5.1.25, N-acetylglucosamine-6-phosphate deacetylase
Equation: N-acetyl-D-glucosamine 6-phosphate + H2O = D-glucosamine 6-phosphate + acetate
Left side:
- N-acetyl-D-glucosamine 6-phosphate [N-acetyl-D-glucosamine 6-phosphate(2−)]: CHEBI:57513; formula C8H14NO9P, charge -2; SMILES CC(=O)N[C@H]1C(O)O[C@H](COP(=O)([O-])[O-])[C@@H](O)[C@@H]1O
- H2O [water]: CHEBI:15377; formula H2O, charge 0; SMILES O
Right side:
- D-glucosamine 6-phosphate [2-ammonio-2-deoxy-D-glucopyranose 6-phosphate(1−)]: CHEBI:58725; formula C6H13NO8P, charge -1; SMILES [NH3+][C@H]1C(O)O[C@H](COP(=O)([O-])[O-])[C@@H](O)[C@@H]1O
- acetate: CHEBI:30089; formula C2H3O2, charge -1; SMILES CC(=O)[O-]
Reaction SMILES (left to right): CC(=O)N[C@H]1C(O)O[C@H](COP(=O)([O-])[O-])[C@@H](O)[C@@H]1O.[H]O[H]>>[NH3+][C@H]1C(O)O[C@H](COP(=O)([O-])[O-])[C@@H](O)[C@@H]1O.CC(=O)[O-]
Status: approved, chemically balanced.
Gene Ontology function: GO:0008448 N-acetylglucosamine-6-phosphate deacetylase activity
Cross-references: EcoCyc NAG6PDEACET-RXN; MetaCyc NAG6PDEACET-RXN; KEGG R02059

Enzymes curated in Swiss-Prot (15 proteins, 15 organisms):
- Bacillus subtilis (strain 168): nagA, N-acetylglucosamine-6-phosphate deacetylase (O34450; experimental; PMID:14557261)
- Escherichia coli (strain K12): nagA, N-acetylglucosamine-6-phosphate deacetylase (P0AF18; experimental; PMID:16630633, PMID:17567047, PMID:17567048, PMID:4861885, PMID:9143339)
- Homo sapiens (Human): AMDHD2, N-acetylglucosamine-6-phosphate deacetylase (Q9Y303; experimental; PMID:22692205)
- Shewanella sp. (strain ANA-3): agaAII, N-acetylgalactosamine-6-phosphate deacetylase (A0KYQ5; experimental; PMID:22711537)
- Bos taurus (Bovine): AMDHD2, N-acetylglucosamine-6-phosphate deacetylase (A7MBC0; by similarity)
- Caenorhabditis elegans: F59B2.3, N-acetylglucosamine-6-phosphate deacetylase (P34480; by similarity)
- Danio rerio (Zebrafish) (Brachydanio rerio): amdhd2, N-acetylglucosamine-6-phosphate deacetylase (Q6P0U0; by similarity)
- Drosophila melanogaster (Fruit fly): CG17065, N-acetylglucosamine-6-phosphate deacetylase (Q9VR81; by similarity)
- Escherichia coli O157:H7: nagA, N-acetylglucosamine-6-phosphate deacetylase (P0AF19; by similarity)
- Haemophilus influenzae (strain ATCC 51907 / DSM 11121 / KW20 / Rd): nagA, N-acetylglucosamine-6-phosphate deacetylase (P44537; by similarity)
- Lysinibacillus sphaericus (Bacillus sphaericus): nagA, N-acetylglucosamine-6-phosphate deacetylase (Q84F86; by similarity)
- Mus musculus (Mouse): Amdhd2, N-acetylglucosamine-6-phosphate deacetylase (Q8JZV7; by similarity)
- Rattus norvegicus (Rat): Amdhd2, N-acetylglucosamine-6-phosphate deacetylase (Q5BJY6; by similarity)
- Vibrio cholerae serotype O1 (strain ATCC 39315 / El Tor Inaba N16961): nagA, N-acetylglucosamine-6-phosphate deacetylase (O32445; by similarity)
- Vibrio furnissii: manD, N-acetylglucosamine-6-phosphate deacetylase (P96166; by similarity)

Literature: PMID:17567047, PMID:8987551, PMID:4861885, PMID:9143339, PMID:14557261, PMID:16630633
